Pathway figure: Tocopherol biosynthetic pathway in higher plants
Paper: Genetic variation of γ-tocopherol methyltransferase gene contributes to elevated α-tocopherol content in soybean seeds. Maria S Dwiyanti, et al. BMC Plant Biol. 2011;11:152-152. PMC3220646, F1
Automatic matches of the figure's words to Homo sapiens gene names (unchecked): TPSG1

Caption: Tocopherol biosynthetic pathway in higher plants. Tocopherols consist of a polar chromanol ring and a lipophilic prenyl chain derived from homogentisic acid and phytyl diphosphate. The shikimate pathway produces the homogentisic acid, whereas the 2-C-methyl-d-erythritol-4-phosphate (MEP) pathway produces phytyl diphosphate. Phytyl transferase (HPT) catalyzes the reaction of phytyl diphosphate addition to homogentisic acid, producing the common precursor of the tocopherol biosynthetic pathway, methyl-6-phytyl-1,4-benzoquinone (MPBQ). MPBQ-methyltransferase (MPBQ-MT) adds a methyl alkyl to MPBQ, to produce 2,3-dimethyl-6-phytyl-plastoquinol (DMPBQ). MPBQ and DMPBQ are cyclized by tocopherol cyclase (TC) to form δ-tocopherol and γ-tocopherol, respectively. The last step of tocopherol biosynthesis is methylation of δ-tocopherol and γ-tocopherol, which produces β-tocopherol and α-tocopherol, respectively. These reactions are catalyzed by γ-tocopherol methyltransferase (γ-TMT).
